Deoxycholic Acid
Oryctolagus cuniculus, Comparative Toxicogenomics Database, MeSH D003840

Deoxycholic Acid results in increased activity of protein:
- ACHE (PMID 3697337)

Interactions in context:
- CYP7A1 protein results in increased export of Deoxycholic Acid (PMID 8245718)
- Deoxycholic Acid inhibits the reaction [[Lipopolysaccharides co-treated with IFNG protein] results in increased abundance of Nitric Oxide] (PMID 12620498)
